EC 1.3.1.68: 1,2-dihydroxy-6-methylcyclohexa-3,5-dienecarboxylate dehydrogenase

Reaction catalysed:
- 1,6-dihydroxy-2-methylcyclohexa-2,4-dienecarboxylate + NAD(+) = 3-methylcatechol + CO2 + NADH
Comments:
- Involved in the o-xylene degradation pathway in bacteria.
Class: Oxidoreductases (EC 1.-.-.-) > Acting on the CH-CH group of donors (EC 1.3.-.-) > With NAD(+) or NADP(+) as acceptor (EC 1.3.1.-)
Rhea reactions: 1,6-dihydroxy-2-methylcyclohexa-2,4-dienecarboxylate + NAD(+) = 3-methylcatechol + CO2 + NADH (RHEA:15657)
